Ligand: CCR2
Organism: Homo sapiens
Protein name: C-C chemokine receptor type 2

Receptors in cell-cell communication lists:
1. CXCR4 (C-X-C chemokine receptor type 4): listed by Cellinker (via LIANA)